L-selenocystathionine + H2O = L-selenocysteine + 2-oxobutanoate + NH4(+)
Rhea reaction RHEA:31151

Left side:
- L-selenocystathionine [L-selenocystathionine zwitterion]: CHEBI:62226; formula C7H14N2O4Se, charge 0; SMILES [NH3+][C@@H](CC[Se]C[C@H]([NH3+])C(=O)[O-])C(=O)[O-]
- H2O [water]: CHEBI:15377; formula H2O, charge 0; SMILES O
Right side:
- L-selenocysteine [L-selenocysteine zwitterion]: CHEBI:57843; formula C3H7NO2Se, charge 0; SMILES [NH3+][C@@H](C[SeH])C(=O)[O-]
- 2-oxobutanoate: CHEBI:16763; formula C4H5O3, charge -1; SMILES CCC(=O)C(=O)[O-]
- NH4(+) [ammonium]: CHEBI:28938; formula H4N, charge 1; SMILES [NH4+]
Reaction SMILES (left to right): [NH3+][C@@H](CC[Se]C[C@H]([NH3+])C(=O)[O-])C(=O)[O-].[H]O[H]>>[NH3+][C@@H](C[SeH])C(=O)[O-].CCC(=O)C(=O)[O-].[H][N+]([H])([H])[H]
Status: approved, chemically balanced.
Gene Ontology function: GO:0098606 selenocystathionine gamma-lyase activity
Cross-references: Reactome R-HSA-2408543.4; KEGG R04930

Enzymes curated in Swiss-Prot (5 proteins, 5 organisms):
- Homo sapiens (Human): CTH, Cystathionine gamma-lyase (P32929; physiological direction left-to-right; by similarity)
- Macaca fascicularis (Crab-eating macaque) (Cynomolgus monkey): CTH, Cystathionine gamma-lyase (Q60HG7; physiological direction left-to-right; by similarity)
- Mus musculus (Mouse): Cth, Cystathionine gamma-lyase (Q8VCN5; physiological direction left-to-right; by similarity)
- Rattus norvegicus (Rat): Cth, Cystathionine gamma-lyase (P18757; physiological direction left-to-right; curator inference; PMID:6456763)
- Sus scrofa (Pig): CTH, Cystathionine gamma-lyase (Q19QT7; physiological direction left-to-right; by similarity)

Literature: PMID:6456763
